LINC01532 (Homo sapiens): relations recorded in Comparative Toxicogenomics Database

LINC01532 is affected by bisphenol A [PMID 31601247]; fulvestrant [PMID 31601247].